Modulation of Adult Leydig Cell Function Subsequent to Hypermethylation in the Fetal Testis
Adverse outcome pathway 74, AOP-Wiki. Short name: Hypermethylation & Leydig Cells

Events in order:
1. Molecular initiating event: Decreased testosterone by the fetal Leydig cells, Hypermethylation in the fetal testis [molecular level]
2. Key event: Decreased testosterone by the fetal Leydig cells, Increased COUP-TFII in fetal Leydig cells [cellular level]
3. Key event: Decreased testosterone by the fetal Leydig cells, Dysgensis of fetal Leydig cells [organ level]
4. Key event: Decreased testosterone by the fetal Leydig cells, Decreased COUP-TFII stem Leydig cells [cellular level]
5. Adverse outcome: Decreased fertility in the adult, Decreased sperm quantity and/or quality in the adult testis [individual level]

Taxa (evidence): Rattus norvegicus (high)
Life stages: Foetal (high), Adult, reproductively mature (moderate)
Sex: Male (high)